Organism: Homo sapiens

Regulation collected from pathway and interaction resources:
1. ATM (Serine-protein kinase ATM) activates [this gene product] [PhosphoSite, SIGNOR, iPTMnet; PMID 31609975]
2. Phosphorylation at Thr145 by ATM [PhosphoSite, SIGNOR; PMID 31609975]
3. Phosphorylation at Thr156 by ATM [PhosphoSite, SIGNOR; PMID 31609975]

Intercellular roles and location: intracellular

Target: KHDC3L
Identifier: Q587J8
Protein name: KH domain-containing protein 3